L-methionine biosynthesis via de novo pathway in Pectobacterium carotovorum subsp. carotovorum (Erwinia carotovora subsp. carotovora)

Class: Amino-acid biosynthesis

Member: 5,10-methylenetetrahydrofolate reductase, gene metF, UniProt P71319, EC 1.5.1.54
  (6R)-5,10-methylene-5,6,7,8-tetrahydrofolate + NADH + H(+) => (6S)-5-methyl-5,6,7,8-tetrahydrofolate + NAD(+) [RHEA:19821]
  Cofactors: FAD
  Evidence for the pathway: by similarity
